Curated chemical-gene interactions, Comparative Toxicogenomics Database
Organism: Homo sapiens

The compound results in decreased activity of protein:
- ABCC3, ABCC4, CYP3A4, SLC10A1, SLCO1B1, SLCO1B3, UGT1A3, UGT2B7 (PMID 39023798)
- DHFR (PMID 25418905)

The compound results in decreased expression of mRNA:
- BMP6, PID1, PTGS2, SLPI, TNFAIP6 (PMID 32816093)

The compound results in increased expression of mRNA:
- CXCL8, IL1A, IL24, SLC7A11 (PMID 32816093)

The compound results in increased expression of protein:
- MAP1LC3B (PMID 33609687)

Interactions in context:
- [the compound co-treated with [TNF protein co-treated with IL6 protein co-treated with IL1B protein]] results in increased activity of CASP3 protein (PMID 30876886)
- the compound inhibits the reaction [Cadmium results in increased secretion of CXCL8 protein] (PMID 39808652)
- [the compound co-treated with TNF protein] results in increased expression of ICAM1 protein (PMID 32035082)
- the compound inhibits the reaction [Cadmium results in increased secretion of IL6 protein] (PMID 39808652)
- [TNF protein co-treated with the compound] results in increased lipidation of MAP1LC3B protein (PMID 33609687)
- TNF protein promotes the reaction [the compound results in increased expression of MAP1LC3B protein] (PMID 33609687)
- the compound inhibits the reaction [Cadmium results in increased phosphorylation of MAPK1 protein] (PMID 39808652)
- the compound inhibits the reaction [Cadmium results in increased phosphorylation of MAPK3 protein] (PMID 39808652)
- the compound inhibits the reaction [Cadmium results in increased phosphorylation of RELA protein] (PMID 39808652)
- the compound inhibits the reaction [Cadmium results in increased phosphorylation of STAT3 protein] (PMID 39808652)
- the compound inhibits the reaction [Cadmium results in increased expression of TLR4 protein] (PMID 39808652)
- [the compound co-treated with TNF protein] results in increased expression of TNFAIP3 mRNA (PMID 32035082)

Effects on cell and tissue processes:
- [Buthionine Sulfoximine results in increased susceptibility to the compound] which results in decreased ATP biosynthetic process, in Hepatocytes, Cell Line, Tumor (PMID 29407385)
- [Buthionine Sulfoximine results in increased susceptibility to the compound] which results in decreased ATP biosynthetic process, in Hep G2 Cells (PMID 29407385)
- the compound results in increased cellular metabolic process, in Hep G2 Cells (PMID 33609687)
- TNF protein promotes the reaction [the compound results in increased cellular metabolic process], in Hep G2 Cells (PMID 33609687)
- [the compound affects efflux transmembrane transporter activity] which results in decreased export of Taurocholic Acid, in Hepatocytes, Cell Line, Tumor (PMID 30876886)
- the compound affects glutathione metabolic process, in Hepatocytes, Cell Line, Tumor (PMID 26921665)
- [the compound affects glutathione metabolic process] which results in decreased abundance of Glutathione, in Hepatocytes, Cell Line, Tumor (PMID 26921665)
- the compound results in decreased positive regulation of ATP biosynthetic process, in Hepatocytes, Cell Line, Tumor (PMID 26921665)
- the compound results in decreased positive regulation of mitochondrial membrane potential, in Hepatocytes, Cell Line, Tumor (PMID 26921665)

Compound: Levofloxacin (MeSH D064704)
